RAB33B (Homo sapiens): relations recorded in Comparative Toxicogenomics Database
Gene-to-gene relations here were derived automatically, often by joining two papers through a shared chemical. They need not mean that one gene acts on the other.

RAB33B has its expression controlled by NOG [PMID 27188386].
RAB33B is affected by (-)-epigallocatechin 3-gallate [PMID 22079256, 31195006]; 2,3,7,8-tetrachlorodibenzodioxine [PMID 21570461, 22298810]; CGP 52608 [PMID 28238834]; Delta(9)-tetrahydrocannabinol [PMID 29691375]; Lactic Acid [PMID 30851411]; Vitamin E [PMID 19244175]; aflatoxin B1 [PMID 27153756]; all-trans-retinoic acid [PMID 33167477]; cisplatin [PMID 27594783]; cobalt dichloride [PMID 19320972]; coumestrol [PMID 19167446]; cyclosporin A [PMID 25562108]; dorsomorphin [PMID 27188386]; ethyl methanesulfonate [PMID 23649840]; formaldehyde [PMID 23649840]; methyl methanesulfonate [PMID 23649840]; methylparaben [PMID 31745603]; nickel dichloride [PMID 17312168]; paracetamol [PMID 22230336]; potassium chromate [PMID 22079256]; trichostatin A [PMID 26272509, 27188386, 28542535]; urethane [PMID 28818685]; valproic acid [PMID 25979313, 29154799].
RAB33B is in a complex with RORA.